An enzyme

## Reaction
deoxynogalonate + O2 = nogalonate + H2O

## Reactions in KEGG
Deoxynogalonate + Oxygen <=> Nogalonate + H2O (R09327)

## Substrates
deoxynogalonate; O2

## Products
nogalonate; H2O

## Pathways
Biosynthesis of type II polyketide products (map01057)
Metabolic pathways (map01100)
Biosynthesis of secondary metabolites (map01110)

This enzyme is deoxynogalonate monooxygenase.
EC 1.13.12.22
Class: Oxidoreductases > Acting on single donors with incorporation of molecular oxygen (oxygenases) > With incorporation of one atom of oxygen (internal monooxygenases or internal mixed-function oxidases)
Systematic name: deoxynogalonate:oxygen oxidoreductase
Also called: SnoaB (gene name); 12-deoxynogalonic acid oxidoreductase; [4,5-dihydroxy-10-oxo-3-(3-oxobutanoyl)-9,10-dihydroanthracen-2-yl]acetate oxidase; [4,5-dihydroxy-10-oxo-3-(3-oxobutanoyl)-9,10-dihydroanthracen-2-yl]acetate monooxygenase; deoxynogalonate oxidoreductase

## Comment
The enzyme, characterized from the bacterium Streptomyces nogalater, is involved in the biosynthesis of the aromatic polyketide nogalamycin.

## Orthologs
deoxynogalonate / 12-deoxyaklanonic acid monooxygenase (snoaB, dnrG, K15941)

## History
EC 1.13.12.22 created 2015

## References
Koskiniemi H et al. Expression, purification and crystallization of the cofactor-independent monooxygenase SnoaB from the nogalamycin biosynthetic pathway. Acta Crystallogr Sect F Struct Biol Cryst Commun 65:256-9 (2009) PMID:19255477
Grocholski T et al. Crystal structure of the cofactor-independent monooxygenase SnoaB from Streptomyces nogalater: implications for the reaction mechanism. Biochemistry 49:934-44 (2010) PMID:20052967
